Organism: Homo sapiens

Steps in order:

1. 47S pre-rRNA is nucleolytically processed at A' (01,A1), site A0, and site 02 (site 6) to yield 45S pre-rRNA
Unknown nucleases concomitantly cleave the 47S precursor rRNA (pre-rRNA) at the A' site (also known as the 01 site or the A1 site), the A0 site in the 5' external transcribed spacer (5' ETS), and site 02 (also known as site 6 in mouse) in the 3' ETS (Sloan et al. 2014). Cleavage occurs when the pre-rRNA is complexed with the small subunit processome (SSU processome) complex, a large protein complex that binds the 5' region of the pre-rRNA after transcription commences (Kass and Sollner-Webb 1990, Sloan et al. 2014, inferred from yeast in Dragon et al. 2002). The UTP-A subcomplex of the SSU processome and SKIV2L2 (MTR4) are required for cleavage at the A' site while the UTP-B subcomplex and U3 snoRNP (Sloan et al. 2014) and RRP36 of the UTPC subcomplex of the SSU processome (Gerus et al. 2010) improve efficiency of cleavage. UTP18 is required for cleavage of the 5' ETS (Holzel et al. 2010). Nucleolin (NCL) interacts with the 47S pre-rRNA (Yanagida et al. 2001, inferred from mouse in Ginisty et al. 1998) and is involved in cleavage at the A' site (inferred from mouse in Ginisty et al. 1998) but its association with the SSU processome is transitory (Turner et al. 2009). NOL11, a component of the SSU processome which interacts with UTP4, increases the efficiency of processing at A', but is not strictly required (Freed et al. 2012). XRN2 exonucleolytically degrades the 5' 01 fragment (Sloan et al. 2013, inferred from mouse homologs in Wang and Pestov 2011).
Inputs: 47S pre-rRNA:SSU processome
Outputs: 45S pre-rRNA:SSU processome
Location: nucleoplasm
Catalyst: XRN2, 5'-3' RNA exonuclease activity (EC 3.1.13)
Positive regulators: UTPC complex | UTP18 | Nucleolin | UTPA complex | MTR4 (MTREX) | NOL11
Where:
  47S pre-rRNA:SSU processome = complex of SSU Processome, nascent pre-rRNA transcript (RNA45S5)
  SSU Processome = complex of UTP20, WDR46, UTP11L, U3 snoRNP, DDX49, PDCD11, UTPC complex, RPS9, KRR1, NOC4L, UTPB complex, DDX52, BMS1:RCL1, RPS2(2-293), DDX47, DIEXF (UTP25), UTP14A,C, NOL11, DHX37, DCAF13, UTP3, FCF1, RPS6, RPS14, EMG1, RPS7, MPP10 complex, NOP14, UTPA complex
  U3 snoRNP = complex of NOP58, SNU13, FBL, NOP56, SNORD3A (RNA), RRP9
  UTPC complex = complex of NOL6, RRP36, RRP7A
  UTPB complex = complex of WDR3, PWP2, UTP18, TBL3, UTP6, WDR36
  BMS1:RCL1 = complex of RCL1, BMS1
  UTP14A,C = any of UTP14A, UTP14C
  MPP10 complex = complex of IMP3, MPHOSPH10, IMP4
  UTPA complex = complex of UTP15, WDR43, CIRH1A (UTP4), WDR75, HEATR1
  45S pre-rRNA:SSU processome = complex of SSU Processome, 45S pre-rRNA
References, PMID: 24550520, 22916032, 19332556, 20038530, 21036871, 9482744, 12068309, 2388630, 11922599, 23439679, 20056613
Follows, from another pathway: Dissociation of PTRF:Polymerase I/Nascent Pre rRNA Complex:TTF-I:Sal Box
Next: step 2
Leads on, in another pathway, to: The TRAMP:RNA exosome oligoadenylates pre-rRNA 5' external transcribed spacer (5'ETS) fragment

2. 45S pre-rRNA is nucleolytically processed at site 2 (site 2b) to yield 30S pre-rRNA and 32S pre-rRNA
An unknown endonuclease cleaves at site 2 (also called site 2b in mouse) in the internal transcribed spacer 1 (ITS1) between the 18S rRNA and the 5.8S rRNA in the 45S precursor rRNA (pre-rRNA) while the pre-rRNA is contained in a 90S particle containing ribosomal proteins and assembly factors (Sloan et al. 2013). (The 90S particle is believed to be produced by addition of further subunits to the complex containing the pre-RNA and the small subunit (SSU) processome (inferred from yeast in Grandi et al. 2002).) The products are a 30S pre-rRNA which contains the 18S rRNA and a 32S pre-rRNA containing the 5.8S rRNA and the 28S rRNA. The cleavage splits the 90S particle into a pre-40S particle and a pre-60S particle and is believed to occur while the 5' region of the 45S rRNA is bound by the SSU processome. BOP1 (a subunit of the PeBoW complex), RBM28, NOL12 and RRP1 (NOP52) also participate in the cleavage (Sloan et al. 2013, Yoshikawa et al. 2015). Exonucleases including XRN2 and EXOSC10 (RRP6) of the exosome complex then remove further nucleotides from the end of the ITS (Sloan et al. 2013).
Inputs: 45S pre-rRNA:SSU processome
Outputs: 30S pre-rRNA:SSU processome + 32S pre-rRNA
Location: nucleoplasm
Positive regulators: RBM28 | BOP1 | NOL12 | EXOSC10 | RRP1 | XRN2
Where:
  30S pre-rRNA:SSU processome = complex of SSU Processome, 30S pre-rRNA
References, PMID: 23439679, 12150911, 25969445
Next: step 3, step 6

3. 30S pre-rRNA is nucleolytically processed at site 1 to yield 21S pre-rRNA
An unknown endonuclease cleaves site 1 (also called site A1), removing the remainder of the 5' external transcribed spacer (5' ETS) from 30S pre-rRNA containing the 18S rRNA (Freed et al. 2012, Tomecki et al. 2015). Sixteen proteins of the small ribosomal subunit are required for processing sequences flanking the 18S rRNA in the 30S pre-rRNA (O'Donohue et al. 2010) presumably due to their assembly onto pre-rRNA as processing proceeds. Additionally, FCF1 (hUTP24, part of the SSU processome) is required for cleavage at site 1 (Tomecki et al. 2015) and NOL11 and CIRH1A (Cirhin, part of the UTPA complex) interact and are required for cleavage at site 1 and other sites (A', A0, and 2) (Freed et al. 2012). FTSJ3 and NIP7 interact and are required for processing at sites 1, 2, and A0 (Morello et al. 2011).
Inputs: 30S pre-rRNA:SSU processome
Outputs: 21S pre-rRNA:SSU processome
Location: nucleoplasm
Positive regulators: RPS16 | RPS11 | NIP7 | RPS6 | RPS13 | RPS5 | RPS28 | FTSJ3 | RPS8 | RPS7 | RPS15A | RPS27 | RPS2(1-293) [cytosol] | NOL11 | RPS24 | RPS9 | FCF1 | RPS27L | UTPA complex | RPS3A | RPS14 | RPS23
Where:
  21S pre-rRNA:SSU processome = complex of SSU Processome, 21S pre-rRNA
References, PMID: 22916032, 20819938, 26237581, 22195017, 20798176
Next: step 4

4. 21S pre-rRNA is nucleolytically processed at site E (site2a) to yield 18SE pre-rRNA
An unknown endonuclease in the nucleolus cleaves at site E (site 2a in mouse) of 21S pre-rRNA, yielding 18SE pre-rRNA (Preti et al. 2013, Sloan et al. 2013). Evidence also indicates that 18SE may also be produced by an exonucleolytic pathway (Carron et al. 2011, Sloan et al. 2013). BYSL (Bystin, ENG1), SKIV2L2 (MTR4), and the exonuclease activity of EXOSC10 (RRP6), all associated with the exosome, are required for formation of 18SE by the exonucleolytic pathway (Sloan et al. 2013). Sequencing indicates that 18SE molecules can have variable ends, presumably due to exonuclease activity (Preti et al. 2013).
Inputs: 21S pre-rRNA:SSU processome
Outputs: 18SE pre-rRNA:SSU processome
Location: nucleoplasm
Catalyst: EXOSC10:C1D:MPHOSPH6:SKIV2L2:Exosome, 3'-5'-RNA exonuclease activity (active unit: EXOSC10) (EC 3.1.13)
Positive regulators: EXOSC10 | MTR4 (MTREX) | EXOSC5
Where:
  18SE pre-rRNA:SSU processome = complex of SSU Processome, 18SE pre-rRNA
  EXOSC10:C1D:MPHOSPH6:SKIV2L2:Exosome = complex of MTR4 (MTREX), EXOSC10:C1D:MPHOSPH6, Exosome core complex
  EXOSC10:C1D:MPHOSPH6 = complex of EXOSC10, C1D, MPHOSPH6
  Exosome core complex = complex of EXOSC4, EXOSC6, EXOSC2, EXOSC9, EXOSC7, EXOSC3, EXOSC8(2-276), EXOSC1, EXOSC5
References, PMID: 20805244, 23439679, 23482395
Next: step 5

5. 18SE pre-rRNA in pre-40S particles is nucleolytically processed during translocation from the nucleus to the cytosol
Exonuclease activity of the exosome (Preti et al. 2013) and endonuclease activity of NOB1 (inferred from yeast, Pertschy et al. 2009) process the 3' end of precursor rRNA (pre-rRNA) 18SE to yield mature 18S rRNA. During the processing, pre-rRNA 18SE is bound in the pre-40S ribosome subunit, which contains ribosomal proteins and processing factors such as NOB1 and BYSL. The pre-40S subunit is exported from the nucleus to the cytosol where processing factors are released and recycled back to the nucleus. The kinases RIOK1, RIOK2, CSNK1D and CSNK1E are associated with the pre-40S rRNA subunit in both the nucleus and cytosol and their kinase activity is required for recycling of processing factors back to the nucleus (Zemp et al. 2009, Zemp et al. 2014). RIOK1 and RIOK2 are also required for 18SE processing (Widmann et al. 2012, Zemp et al. 2009). RIOK3 (RIO3) is a cytosolic kinase that associates with the pre-40S ribosomal particle after export from the nucleus and is required for release of processing factors (Baumas et al. 2012).
Inputs: RIOK3 [cytosol] + 18SE pre-40S particle [nucleoplasm]
Outputs: RIOK2 [cytosol] + RIOK3 [cytosol] + CSNK1D [cytosol] + NOB1 [cytosol] + CSNK1E [cytosol] + 40S ribosomal complex [cytosol] + RIOK1 [cytosol] + LTV1 [cytosol] + BYSL [cytosol] + PNO1 [cytosol] + TSR1 [cytosol]
Catalyst: NOB1 [cytosol], RNA endonuclease activity
Positive regulators: CSNK1E [cytosol] | WBSCR22 (BUD23) [nucleoplasm] | CSNK1D [cytosol]
Where:
  18SE pre-40S particle = complex of RPS20, RPP30, RPS29, RPS10, RPSA, RPS27,RPS27L, NOB1, RPS3A, RPP40, RPS9, CSNK1D, RPS26, 18SE pre-rRNA, RPP21, RPS3, RPS28, RPS11, RPS5, RIOK1, RIOK2, RPS15, RPS27A(77-156), RPS13, RPS25, RPS2(2-293), TSR1, RPS19, RPP14, LTV1, RPS12, CSNK1E, RPS17, RPS18, RPS4X,RPS4Y1,RPS4Y2, PNO1, RPP25, RPS21, RPS23, RPS6, RPS14, RPS15A, RPP38, RPS24, RPS7, FAU, RPS8, RPS16, BYSL
  RPS27,RPS27L = any of RPS27, RPS27L
  RPS4X,RPS4Y1,RPS4Y2 = any of RPS4X, RPS4Y1, RPS4Y2
  40S ribosomal complex = complex of RPS13, RPS14, RPS7, RPS3, RPS20, RPS29, RPS18, RPS26, RPS19, RPS8, RPS12, RPS27A(77-156), RPS15A, RPS21, RPS28, FAU, RPS24, RPS6, RPS25, RPS4X,RPS4Y1,RPS4Y2, RPS9, RPS23, RPS5, RPS17, RPS16, RPS3A, RPS27,RPS27L, 18S rRNA (X03205), RPS15, RPSA, RPS11, RPS10, RPS2(1-293)
References, PMID: 24424021, 25525153, 19801658, 20805244, 23482395, 16037817, 22072790, 19564402, 21097556

6. 32S pre-rRNA is nucleolytically processed at site 4 (4a) to yield 12S pre-rRNA and 28S rRNA
Unknown nucleases process the 32S precursor rRNA (pre-rRNA) at site 4, yielding the 28S rRNA and the 12S pre-RNA that will be further processed to the mature 5.8S rRNA. Processing occurs in precursor 60S ribosomal (pre-60S) subunits that contain ribosomal proteins and processing factors. The PES1:BOP1:WDR12 complex (PeBoW complex) associates with pre-60S subunits in both the nucleus and cytosol where it is involved in processing 32S rRNA and recycling pre-60S subunit processing factors. Perturbation of the PeBoW complex prevents processing of the 32S pre-rRNA (Holzel et al. 2005, Grimm et al. 2006, Holzel et al 2007, Rohrmoser et al. 2007). The polynucleotide kinase activity of NOL9, which is associated with pre-60s subunits, is also required for processing of pre-32S rRNA (Heindl and Martinez 2010). LAS1L interacts with PELP1:TEX10:WDR18, NOL9, and SENP3 in pre-60S subunits where it is required for processing of the internal transcribed spacer 2 (ITS2) in pre-32S rRNA (Castle et al. 2012). The PELP1:TEX10:WDR18 complex is the mammalian homolog of the yeast Rix1 complex (Castle et al. 2012). A complex containing GNL3 (Nucleostemin), EBNA1BP2, DDX21, and PES1 is also required for processing 32S rRNA to 28S rRNA (Romanova et al. 2009). Both the Nucleostemin complex and the PeBoW complex both contain PES1 and therefore may be part of a single larger complex.
Inputs: 32S pre-rRNA:Rix1:LAS1L:NOL9:SENP3
Outputs: 28S rRNA:12S pre-rRNA:Rix1:LAS1L:NOL9:SENP3:PeBoW
Location: nucleoplasm
Positive regulators: LAS1L | GNL3:EBNA1BP2:DDX21:PES1 | NOL9 | PeBoW complex
Where:
  32S pre-rRNA:Rix1:LAS1L:NOL9:SENP3 = complex of PeBoW complex, Rix1 complex, SENP3, LAS1L, NOL9, 32S pre-rRNA
  PeBoW complex = complex of BOP1, PES1, WDR12
  Rix1 complex = complex of PELP1, TEX10, WDR18
  28S rRNA:12S pre-rRNA:Rix1:LAS1L:NOL9:SENP3:PeBoW = complex of 12S pre-rRNA, Rix1 complex, SENP3, LAS1L, 28S rRNA (M11167), NOL9
  GNL3:EBNA1BP2:DDX21:PES1 = complex of PES1, DDX21, EBNA1BP2, GNL3
References, PMID: 17353269, 19106111, 16738141, 17189298, 16043514, 21063389, 22190735
Next: step 7

7. 12S pre-rRNA is nucleolytically processed to yield 5.8S rRNA
The 12S pre-rRNA is nucleolytically cleaved to yield 5.8S rRNA. C1D, MPHOSPH6 (MPP6), and EXOSC10 (Pm/Scl-100) of the exosome associate and, together with SKIV2L2 (MTR4), are required for 3' processing of mature 5.8S rRNA therefore the exonuclease activity of the exosome seems to be involved (Schilders et al. 2007). Similarly, the DIS3 subunit of the nuclear exosome is required for production of 5.8S rRNA (Tomecki et al. 2010) and the 3'-5' exoribonuclease ISG20L2 (Coute et al. 2008) are also required for production of 5.8S rRNA from 12S pre-rRNA. As inferred from the mouse homolog, the 3'-5' exonuclease ERI1 also plays a role in trimming the 3' end of pre-5.8S rRNA (Ansel et al. 2008).
Inputs: 28S rRNA:12S pre-rRNA:Rix1:LAS1L:NOL9:SENP3:PeBoW [nucleoplasm]
Outputs: 60S ribosomal complex [cytosol]
Positive regulators: C1D [nucleoplasm] | DIS3 [nucleoplasm] | EXOSC10 [nucleoplasm] | ISG20L2 [nucleoplasm] | MTR4 (MTREX) [nucleoplasm] | ERI1 [nucleoplasm] | MPHOSPH6 [nucleoplasm]
Where:
  60S ribosomal complex = complex of RPL29, RPL10A, RPL38, RPL27, RPL23, 5S rRNA (V00589), RPL37, RPL8, RPL34, RPL7, 28S rRNA (M11167), 5.8S rRNA (J01866), RPL3,RPL3L, RPL12, RPL18A, RPL17, RPL14, RPL19, RPL31, RPL24, RPL10,RPL10L, RPL35A, RPL11, RPL9, RPL21, RPL7A, RPL36, RPL6, RPL27A(2-148), RPL32, RPLP1, RPL26,RPL26L1, RPL13A, RPL36A,RPL36AL, RPL23A, RPL5, RPL28, RPL40 (UBA52), RPL18, RPL35, RPL15, RPL37A, RPL4, RPL22,RPL22L1, RPL13, RPL30, RPL41, RPLP0, RPLP2, RPL39,RPL39L
  RPL3,RPL3L = any of RPL3, RPL3L
  RPL10,RPL10L = any of RPL10, RPL10L
  RPL26,RPL26L1 = any of RPL26, RPL26L1
  RPL36A,RPL36AL = any of RPL36A, RPL36AL
  RPL22,RPL22L1 = any of RPL22, RPL22L1
  RPL39,RPL39L = any of RPL39, RPL39L
References, PMID: 17412707, 18065403, 18438418, 20531386

Participating genes (189): BMS1, BOP1, BUD23, BYSL, C1D, CSNK1D, CSNK1E, DCAF13, DDX21, DDX47, DDX49, DDX52, DHX37, DIS3, EBNA1BP2, EMG1, ERI1, EXOSC1, EXOSC10, EXOSC2, EXOSC3, EXOSC4, EXOSC5, EXOSC6, EXOSC7, EXOSC8, EXOSC9, FAU, FBL, FCF1, FTSJ3, GNL3, HEATR1, IMP3, IMP4, ISG20L2, J01866, KRR1, LAS1L, LTV1, M11167, MPHOSPH10, MPHOSPH6, MTREX, NIP7, NOB1, NOC4L, NOL11, NOL12, NOL6, NOL9, NOP14, NOP56, NOP58, NUCLEOLIN, PDCD11, PELP1, PES1, PNO1, PWP2, RBM28, RCL1, RIOK1, RIOK2, RIOK3, RNA45S5, RPL10, RPL10A, RPL10L, RPL11, RPL12, RPL13, RPL13A, RPL14, RPL15, RPL17, RPL18, RPL18A, RPL19, RPL21, RPL22, RPL22L1, RPL23, RPL23A, RPL24, RPL26, RPL26L1, RPL27, RPL27A, RPL28, RPL29, RPL3, RPL30, RPL31, RPL32, RPL34, RPL35, RPL35A, RPL36, RPL36A, RPL36AL, RPL37, RPL37A, RPL38, RPL39, RPL39L, RPL3L, RPL4, RPL41, RPL5, RPL6, RPL7, RPL7A, RPL8, RPL9, RPLP0, RPLP1, RPLP2, RPP14, RPP21, RPP25, RPP30, RPP38, RPP40, RPS10, RPS11, RPS12, RPS13, RPS14, RPS15, RPS15A, RPS16, RPS17, RPS18, RPS19, RPS2, RPS20, RPS21, RPS23, RPS24, RPS25, RPS26, RPS27, RPS27A, RPS27L, RPS28, RPS29, RPS3, RPS3A, RPS4X, RPS4Y1, RPS4Y2, RPS5, RPS6, RPS7, RPS8, RPS9, RPSA, RRP1, RRP36, RRP7A, RRP9, SENP3, SNORD3A, SNU13, TBL3, TEX10, TSR1, UBA52, UTP11, UTP14A, UTP14C, UTP15, UTP18, UTP20, UTP25, UTP3, UTP4, UTP6, V00589, WDR12, WDR18, WDR3, WDR36, WDR43, WDR46, WDR75, X03205, XRN2

These steps make up the pathway: Major pathway of rRNA processing in the nucleolus and cytosol
Reactome R-HSA-6791226; GO: rRNA processing (GO:0006364)

Parent pathway: rRNA processing in the nucleus and cytosol

In humans, a 47S precursor rRNA (pre-rRNA) is transcribed by RNA polymerase I from rRNA-encoding genes (rDNA) at the boundary of the fibrillar center and the dense fibrillar components of the nucleolus (Stanek et al. 2001). The 47S precursor is processed over the course of about 5-8 minutes (Popov et al. 2013) by endoribonucleases and exoribonucleases to yield the 28S rRNA and 5.8S rRNA of the 60S subunit and the 18S rRNA of the 40S subunit (reviewed in Mullineus and Lafontaine 2012, Henras et al. 2015). As the pre-rRNA is being transcribed, a large protein complex, the small subunit (SSU) processome, assembles in the region of the 18S rRNA sequence, forming terminal knobs on the pre-rRNA (reviewed in Phipps et al. 2011, inferred from yeast in Dragon et al. 2002). The SSU processome contains both ribosomal proteins of the small subunit and processing factors which process the pre-rRNA and modify nucleotides. Through addition of subunits the SSU processome appears to be converted into the larger 90S pre-ribosome (inferred from yeast in Grandi et al. 2002). An analogous large subunit processome (LSU) assembles in the region of the 28S rRNA, however the LSU is less well characterized (inferred from yeast in McCann et al. 2015).
Following cleavage of the pre-rRNA within internal transcribed spacer 1 (ITS1), the pre-ribosomal particle separates into a pre-60S subunit and a pre-40S subunit in the nucleolus (reviewed in Hernandez-Verdun et al. 2010, Phipps et al. 2011). The pre-60S and pre-40S ribosomal particles are then exported from the nucleus to the cytoplasm where the processing factors dissociate and recycle back to the nucleus
Nuclease digestions of the 47S pre-rRNA can follow several paths. In the major pathway, the ends of the 47S pre-rRNA are trimmed to yield the 45S pre-rRNA. Digestion at site 2 (also called site 2b in mouse, see Henras et al. 2015 for nomenclature) cleaves the 45S pre-rRNA to yield the 30S pre-rRNA containing the 18S rRNA of the small subunit and the 32S pre-rRNA containing the 5.8S rRNA and the 28S rRNA of the large subunit. The 32S pre-rRNA is digested in the nucleus to yield the 5.8S rRNA and the 28S rRNA while the 30S pre-rRNA is digested in the nucleus to yield the 18SE pre-rRNA which is then processed in the nucleus and cytosol to yield the 18S rRNA. At least 286 human proteins, 74 of which have no yeast homolog, are required for efficient processing of pre-rRNA in the nucleus (Tafforeau et al. 2013)
References, PMID: 23973377, 11862453, 25346433, 21956940, 21318072, 12068309, 23412654, 12150911, 22342225, 25877921